SNARE complex (STX4, SNAP23, VAMP1)

Organism: Homo sapiens

Subunits
Synaptosomal-associated protein 23 (SNAP23, UniProt O00161). Essential component of the high affinity receptor for the general membrane fusion machinery and an important regulator of transport vesicle docking and fusion.
Syntaxin-4 (STX4, UniProt Q12846). Plasma membrane t-SNARE that mediates docking of transport vesicles. Necessary for the translocation of SLC2A4 from intracellular vesicles to the plasma membrane. Together with STXB3 and VAMP2, may also play a role in docking/fusion of intracellular GLUT4-containing vesicles with the cell surface in adipocytes (By similarity). May also play a role in docking of synaptic vesicles at presynaptic active zones.
Vesicle-associated membrane protein 1 (VAMP1, UniProt P23763). Involved in the targeting and/or fusion of transport vesicles to their target membrane.